Desensitization, Nicotinic acetylcholine receptor leads to Decrease of neuronal network function
Key event relationship 659, AOP-Wiki
Upstream event: Desensitization, Nicotinic acetylcholine receptor
Downstream event: Decrease of neuronal network function

Part of:
- Nicotinic acetylcholine receptor activation contributes to abnormal roll change within the worker bee caste leading to colony loss/failure 2 (AOP 90)